sequoyitol dehydrogenase
EC 1.1.1.143
Class: Oxidoreductases > Acting on the CH-OH group of donors > With NAD+ or NADP+ as acceptor
Systematic name: 5-O-methyl-myo-inositol:NAD+ oxidoreductase
Also called: D-pinitol dehydrogenase

## Reaction
- 5-O-methyl-myo-inositol + NAD+ = 2D-5-O-methyl-2,3,5/4,6-pentahydroxycyclohexanone + NADH + H+

## Reactions in KEGG
- 5-O-Methyl-myo-inositol + NAD+ <=> 2D-5-O-Methyl-2,3,5/4,6-pentahydroxycyclohexanone + NADH + H+ (R03497)

## Substrates
- 5-O-methyl-myo-inositol; NAD+

## Products
- 2D-5-O-methyl-2,3,5/4,6-pentahydroxycyclohexanone; NADH; H+

## History
- EC 1.1.1.143 created 1972

## References
- Ruis H and Hoffmann-Ostenhof O. Enzymic epimerization of sequoyitol to D-pinitol in Trifolium incarnatum. Eur J Biochem 7:442-8 (1969) PMID:4389340
